Possible Homo sapiens genes, matched automatically to the figure's text: PIK3CD, CHUK, MAPK14, NFKB1, PIK3R5, PIK3CG, AKT2, MAPK10, PIK3CB, AGER, MAPK1, MAPK11, PIK3R3, AKT1, IKBKB, MAPK12, PIK3R6, PIK3CA, MAPK9, MAPK8, MAPK13, AKT3, PIK3R4, IKBKG

Caption: Signaling via RAGE. RAGE is activated by its ligand, and signals are relayed to three potential pathways. Among the identified signaling routes, NF-κB pathway is best studied and is likely to play major role in RAGE signaling-mediated inflammation. Depending upon ligand type, these pathways are either selectively activated, or, crosstalk, to regulate cellular activities.
Paper: RAGE signaling in inflammation and arterial aging. Li Lin, et al. Front Biosci. ;14:1403-1413. PMC2661616, F2
Pathway figure: Signaling via RAGE
